6 reactions in ModelSEED biochemistry, ordered through shared intermediates.

1. Acetyl-CoA + tabtoxinine-beta-lactam <=> CoA + H+ + N-acetyl-tabtoxinine-beta-lactam
  unnamed reaction, rxn44104; dG'0 -4.3 +/- 0.6 kcal/mol (eQuilibrator)
2. tabtoxinine-beta-lactam <=> (2S,5S)-5-(aminomethyl)-5-hydroxy-6-oxopiperidine-2-carboxylate
  unnamed reaction, rxn44839; dG'0 -1.0 +/- 0.5 kcal/mol (eQuilibrator)
3. beta-tabtoxin <=> N-[(2S,5S)-5-(aminomethyl)-5-hydroxy-6-oxopiperidine-2-carbonyl]-L-threonine
  unnamed reaction, rxn45348; dG'0 -0.8 +/- 0.5 kcal/mol (eQuilibrator)
4. H2O + beta-tabtoxin <=> L-Threonine + tabtoxinine-beta-lactam
  unnamed reaction, rxn47716
5. ATP + L-Threonine + tabtoxinine-beta-lactam <=> PPi + AMP + H+ + beta-tabtoxin
  unnamed reaction, rxn47904
6. tabtoxinine-beta-lactam => tetrahydrodipicolinate
  unnamed reaction, rxn48531

These steps belong to the MetaCyc pathway tabtoxinine-β-lactam biosynthesis.
Classes: Secondary Metabolite Biosynthesis